Rps14 (MGI:MGI:98107)
Organism: Mus musculus
Type: Gene Ontology causal activity model

Other statements:
- Rps14 (located in mitochondrion) [PMID 18614015]